Phosphorylase b (cpd12068) in ModelSEED biochemistry

Synonyms: [Phosphorylase b]

KEGG C02308

Formed in:
- 4 H2O + Phosphorylase a <=> 4 Phosphate + 2 Phosphorylase b (rxn05770, EC 3.1.3.17)
Consumed in:
- 2 ATP + Phosphorylase b <=> 2 ADP + Phosphorylase a (rxn05769, EC 2.7.11.19)
- 4 ATP + 2 Phosphorylase b <=> 4 ADP + Phosphorylase a (rxn14392, EC 2.7.11.19)